KPNA2 (Homo sapiens): relations recorded in PhosphoSitePlus

KPNA2 has its phosphorylation controlled by CDK1 [PMID 16565220, 16964243, 17446864, 17924679, 18220336, 18452278 and 51 more]; CHEK1 [PMID 21851590, 21983960, 23186163, 27184836]; PRKAA1 [PMID 15342649, 17919121, 27303922].